Curated chemical-gene interactions, Comparative Toxicogenomics Database
Organism: Homo sapiens

Interactions in context:
- the compound inhibits the reaction [TNF protein results in increased expression of CCL2 protein] (PMID 22414048)

Compound: diapocynin (MeSH C527766)
